Curated chemical-gene interactions, Comparative Toxicogenomics Database
Organism: Homo sapiens

Interactions in context:
- the compound binds to and results in increased activity of CNR2 protein (PMID 27194477)
- [CNR2 protein affects the susceptibility to the compound] which results in increased phosphorylation of MAPK1 protein (PMID 30504240)
- [CNR2 protein affects the susceptibility to the compound] which results in increased phosphorylation of MAPK3 protein (PMID 30504240)
- [CNR2 protein affects the susceptibility to the compound] which results in increased phosphorylation of MAPK8 protein (PMID 30504240)
- Pertussis Toxin affects the reaction [[CNR2 protein affects the susceptibility to the compound] which results in increased phosphorylation of MAPK1 protein] (PMID 30504240)
- Pertussis Toxin affects the reaction [[CNR2 protein affects the susceptibility to the compound] which results in increased phosphorylation of MAPK3 protein] (PMID 30504240)
- Pertussis Toxin affects the reaction [[CNR2 protein affects the susceptibility to the compound] which results in increased phosphorylation of MAPK8 protein] (PMID 30504240)

Effects on cell and tissue processes:
- the compound inhibits the reaction [[[CNR2 protein affects the susceptibility to Colforsin] which affects cAMP metabolic process] which results in increased abundance of Cyclic AMP], in HEK293 Cells (PMID 30504240)
- Pertussis Toxin inhibits the reaction [the compound inhibits the reaction [[[CNR2 protein affects the susceptibility to Colforsin] which affects cAMP metabolic process] which results in increased abundance of Cyclic AMP]], in HEK293 Cells (PMID 30504240)
- [the compound binds to and results in increased activity of CNR2 protein] which results in increased desensitization of G protein-coupled receptor signaling pathway by arrestin, in CHO Cells (PMID 27194477)

Compound: 3-(1,1-dimethyl-heptyl)-1-hydroxy-9-methoxy-benzo(c)chromen-6-one (MeSH C500321)
